Reaction: Na(+) [side 1] + N-acetyl-L-methionine [side 1] = Na(+) [side 2] + N-acetyl-L-methionine [side 2]
Mass and charge balanced. Transport between compartments.
Compounds:
- Na(+) (MNXM27; chebi:29101), Na, charge 1, SMILES [Na+]
- N-acetyl-L-methionine (MNXM731431; chebi:71670), C7H12NO3S, charge -1, SMILES CSCC[C@H](NC(C)=O)C(=O)[O-]

The same reaction in each source database:
- BiGG: Sodium [extracellular] + N-Acetylmethionine [extracellular] = Sodium [cytosol] + N-Acetylmethionine [cytosol]
- VMH: Sodium [cytosol] + N-Acetylmethionine [cytosol] => Sodium [extracellular] + N-Acetylmethionine [extracellular]

Names: Transport of N-Acetylmethionine, Extracellular

Source identifiers: BiGG C02712te, VMH C02712te
MetaNetX MNXR154938
